Reaction: L-aspartate:NADP+ oxidoreductase (deaminating)
KEGG reaction R07165

[Equation]
L-Aspartate + H2O + NADP+ <=> Oxaloacetate + Ammonia + NADPH + H+

[Compounds]
  H2O (C00001, H2O)
  NADPH (C00005, C21H30N7O17P3)
  NADP+ (C00006, C21H29N7O17P3)
  Ammonia (C00014, NH3)
  Oxaloacetate (C00036, C4H4O5)
  L-Aspartate (C00049, C4H7NO4)
  H+ (C00080, H)

[Substrate-product pairs]
  NADPH / NADP+ (RC00001)
  Oxaloacetate / L-Aspartate (RC00006)
  Ammonia / L-Aspartate (RC02799)

[Enzymes]
  aspartate dehydrogenase (EC 1.4.1.21)

[Comment]
  two-step reaction (see R07407+R13023)

[Cross-references]
  RHEA: 11787
